Reaction: 8-Dehydroxythienamycin + 2-Oxoglutarate + Oxygen <=> Thienamycin + Succinate + CO2
KEGG reaction R13553

## Equation
8-Dehydroxythienamycin + 2-Oxoglutarate + Oxygen <=> Thienamycin + Succinate + CO2

## Compounds
- Oxygen (C00007, O2)
- CO2 (C00011, CO2)
- 2-Oxoglutarate (C00026, C5H6O5)
- Succinate (C00042, C4H6O4)
- Thienamycin (C06664, C11H16N2O4S)
- 8-Dehydroxythienamycin (C17368, C11H16N2O3S)

## Pathways
- Carbapenem biosynthesis (map00332)
- Biosynthesis of secondary metabolites (map01110)

## Enzymes
- (EC 1.14.20.-)

## Orthologs
- 2-oxoglutarate-dependent dioxygenase (thnQ, cmmQ, K18562)

## Comment
- proposed pathway
- not yet characterized sufficiently
